Pathway figure: Schematic presentation of the signaling pathway involved in histamine-induced up-regulation of H1R mRNA expression in HeLa cells
Paper: Involvement of Protein Kinase Cδ/Extracellular Signal-regulated Kinase/Poly(ADP-ribose) Polymerase-1 (PARP-1) Signaling Pathway in Histamine-induced Up-regulation of Histamine H1 Receptor Gene Expression in HeLa Cells. Hiroyuki Mizuguchi, et al. J Biol Chem. 2011 Sep 2;286(35):30542-30551. PMC3162414, F8
Automatic matches of the figure's words to Homo sapiens gene names (unchecked): PRKD3, RAF1, PRKCG, PRKCZ, RIPK4, PRKCE, TIPARP, PRKCA, PRKCB, MAPK1, PRKCD, PRKCQ, PRKCI, MAPK3, MAP2K1, MAP2K2, PRKCH

Caption: Schematic presentation of the signaling pathway involved in histamine-induced up-regulation of H1R mRNA expression in HeLa cells. Binding of histamine to H1R activates PKCδ and translocates PKCδ from the cytosol to the Golgi where PKCδ phosphorylates MEK and ERK. Phosphorylated ERK then activates PARP-1. Poly(ADP)-ribosylation of an unknown protein (or PARP-1 itself) by PARP-1 causes activation of a transcription factor, resulting in up-regulation of H1R gene transcription.
